trandolapril
Homo sapiens, Comparative Toxicogenomics Database, MeSH C052035

Trandolapril results in increased expression of protein:
- REN (PMID 16635047)

Interactions in context:
- [Bumetanide co-treated with trandolapril] results in increased expression of REN protein (PMID 16635047)
- trandolapril inhibits the reaction [SLC15A1 protein results in increased uptake of glycylsarcosine] (PMID 18713951)

Effects on cell and tissue processes:
- trandolapril affects negative regulation of systemic arterial blood pressure, in Blood Vessels (PMID 8642191)
- trandolapril affects negative regulation of systemic arterial blood pressure, in Arteries (PMID 8745662)
- [trandolapril co-treated with Calcium Channel Blockers] affects negative regulation of systemic arterial blood pressure, in Arteries (PMID 8745662)
- trandolapril affects regulation of blood pressure, in Cardiovascular System (PMID 11274903)
- trandolapril results in decreased regulation of blood pressure, in Cardiovascular System (PMID 1414922, 16635047, 7512472)
